Novel Chk1 inhibitor MK-8776 sensitizes human leukemia cells to HDAC inhibitors by targeting the intra-S checkpoint and DNA replication and repair
The novel Chk1 inhibitor MK-8776 sensitizes human leukemia cells to HDAC inhibitors by targeting the intra-S checkpoint and DNA replication and repair. Yun Dai, et al. Mol Cancer Ther. ;12(6):878-889. PMC3681875, F7

MK-8776 inhibits Chk1 autophosphorylation (Ser296) that is required for maintaining basal Chk1 activity during DNA replication in S phase. This action is enhanced by HDACIs, leading to disruption of the intra-S phase checkpoint in response to DNA replication stress. MK-8776/HDACI interactions may also be related to down-regulation/inactivation of multiple proteins involved in origin licensing of DNA replication initiation (e.g., Cdt1) and S-phase-related HR repair of DSB (i.e., the CtIP/BRCA1 pathway), resulting in pronounced DNA damage and apoptosis. Numbers (1 – 6) indicate potential sites targeted by HDACIs in interactions with MK-8776.

Automatic matches of the figure's words to Homo sapiens gene names (unchecked): BRCA1, CDT1, CDK2
